# FUCA1
Organism: Homo sapiens
Identifier: P04066
Protein name: Tissue alpha-L-fucosidase

Regulation collected from pathway and interaction resources:
1. AR (Androgen receptor) regulates transcription of FUCA1 [HTRIdb; PMID 20610535]

Intercellular roles and location: ecm, extracellular, intracellular